Schematic representation of the photorespiratory pathway (in black) and the three circumvent pathways designed to overcome the photorespiratory losses
Photosynthesis at the forefront of a sustainable life. Paul J. D. Janssen, et al. Front Chem. 2014;2:36. PMC4054791, F1

Schematic representation of the photorespiratory pathway (in black) and the three circumvent pathways designed to overcome the photorespiratory losses. The reactions of bypass 1 (in red) are entirely realized into the chloroplast and comprise the transformation of glycolate to glycerate, introducing glycolate dehydrogenase, glycine decarboxylase and tartronate semialdehyde reductase similar to the E. coli glycolate catabolic pathway (Kebeish et al., ). Bypass 2 (in green) follows the E. coli glyoxylate catabolic pathway in the peroxisomes by introducing glycine decarboxylase and hydroxypyruvate isomerase (Carvalho et al., ). Bypass 3 (in blue) oxidizes glycolate to CO2 in the chloroplast, using exogenous (glycolate oxidase and catalase from the peroxisomes, and malate synthase from the glyoxysomes) and endogenous (malic enzyme and pyruvate dehydrogenase) enzymes (Maier et al., ). In all three bypasses release of ammonia in the mitochondrion is abolished; 75% of the glycolate redirected toward bypasses 1 and 2 is returned to the Calvin-Benson cycle as 3-PGA; bypasses 1 and 3 dislocate CO2 released from the mitochondrion to the chloroplast. Reactions stoichiometry is not taken into account; the numbers of carbon atoms of each metabolic compound are in italic; 3-PGA, 3-phosphoglycerate; RuBP, ribulose 1,5-bisphosphate.

Candidate Homo sapiens genes, from OCR of the figure and alias matching: C3, C2, C5
